Enzyme: ADP-ribosyl-[dinitrogen reductase] hydrolase
EC 3.2.2.24
Class: Hydrolases > Glycosylases > Hydrolysing N-glycosyl compounds
Systematic name: ADP-D-ribosyl-[dinitrogen reductase] ADP-ribosylhydrolase
Also called: azoferredoxin glycosidase; azoferredoxin-activating enzymes; dinitrogenase reductase-activating glycohydrolase; ADP-ribosyl glycohydrolase; draG (gene name)

Reaction
* [dinitrogen reductase]-Nomega-alpha-(ADP-D-ribosyl)-L-arginine + H2O = ADP-D-ribose + [dinitrogen reductase]-L-arginine

Reactions in KEGG
* ADP-D-ribosyl-[dinitrogen reductase] + H2O <=> [Dinitrogen reductase] + ADP-ribose (R03446)

Substrates
* [dinitrogen reductase]-Nomega-alpha-(ADP-D-ribosyl)-L-arginine; H2O

Products
* ADP-D-ribose; [dinitrogen reductase]-L-arginine

Comment
* The enzyme restores the activity of EC 1.18.6.1, nitrogenase, by catalysing the removal of ADP-ribose from an arginine residue of the dinitrogenase reductase component of nitrogenase. This activity occurs only when the nitrogenase product, ammonium, is not available. The combined activity of this enzyme and EC 2.4.2.37, NAD+---dinitrogen-reductase ADP-D-ribosyltransferase, controls the level of activity of nitrogenase.

Orthologs
* ADP-ribosyl-[dinitrogen reductase] hydrolase (draG, K05521)

History
* EC 3.2.2.24 created 1992

References
* Fitzmaurice WP et al. Genes coding for the reversible ADP-ribosylation system of dinitrogenase reductase from Rhodospirillum rubrum. Mol Gen Genet 218:340-7 (1989) PMID:2506427
* Li XD et al. Crystal structure of dinitrogenase reductase-activating glycohydrolase (DraG) reveals conservation in the ADP-ribosylhydrolase fold and specific features in the ADP-ribose-binding pocket. J Mol Biol 390:737-46 (2009) PMID:19477184
* Berthold CL et al. Mechanism of ADP-ribosylation removal revealed by the structure and ligand complexes of the dimanganese mono-ADP-ribosylhydrolase DraG. Proc Natl Acad Sci U S A 106:14247-52 (2009) PMID:19706507
